ATP5PB (ATP synthase, H+ transporting, mitochondrial Fo complex, subunit B1)
Signalling relations curated in SPIKE. Organism: Homo sapiens.

Member of: ATPase CF(0) (complex)
Interacts with: UBR7 (IP) [PMID 16713569]; IKBKE (Y2H) [PMID 17145710]; VHL (Y2H) [PMID 17145710]; DSTYK (Y2H) [PMID 17145710, 17353931]; TRAF6 (Y2H) [PMID 17145710]